Causal activity model. Organism: Caenorhabditis elegans.

1. G protein-coupled peptide receptor activity, enabled by fshr-1 [biological aspect of ancestor: GO_REF:0000033]
   part of: defense response to Gram-negative bacterium [PMID 19196974]
   is causally upstream of or within, positive effect (+) step 3 (CELE_F01D5.5 activity) [expression pattern, mutant phenotype: PMID 19196974]; step 2 (dod-24 activity) [mutant phenotype: PMID 19196974]
2. activity of dod-24 [no data found: GO_REF:0000015]
3. activity of CELE_F01D5.5 [no data found: GO_REF:0000015]

Gene products: CELE_F01D5.5, dod-24, fshr-1

Model: FSHR-1 Defense Pathway in the C. elegans intestine